sema4aa (ZFIN:ZDB-GENE-110411-86)
Organism: Danio rerio
Type: Gene Ontology causal activity model

Annotated activities:
- sema4aa acts causally upstream of or within retina layer formation [mutant phenotype: PMID 22956603]